EC 2.5.1.18: glutathione transferase (BRENDA) (part 19 of 27)

Protein in Setaria cervi: studied in [Gupta 2007, Ahmad 2008a]
Substrates and products in Setaria cervi: glutathione + 1-chloro-2,4-dinitrobenzene -> S-(2,4-dinitrophenyl)-glutathione + HCl [Gupta 2007]; glutathione + cumene hydroperoxide -> ? (the enzyme has selenium-independent peroxidase activity) [Gupta 2007]; glutathione + ethacrynic acid -> ? [Gupta 2007]; no activity towards hydrogen peroxide, bromosulfophthalein, and 1,2-dichloro-4-nitrobenzene [Gupta 2007]; glutathione + 1-chloro-2,4-dinitrobenzene -> S-(2,4-dinitrophenyl)glutathione + HCl [Ahmad 2008a]; glutathione + cumene hydroperoxide -> ? [Ahmad 2008a]; no activity with bromosulphathalein, 1,2-dichloro-4-nitrobenzene, t-butyl hydroperoxide, and linoleic hydroperoxide [Ahmad 2008a]
Inhibitors (-) in Setaria cervi: alizarin [Gupta 2007]; alpha-tocopherol (significant inhibition) [Gupta 2007]; bromosulfophthalein [Gupta 2007]; Cibacron blue (significant inhibition) [Gupta 2007]; ellagic acid [Gupta 2007]; quercetin [Gupta 2007]; glutathione (a decrease in the activity of the enzyme is observed when glutathione concentration is increased beyond 1.0 mM) [Ahmad 2008a]
IC50 in Setaria cervi: 0.25 mM for Cibacron blue [Gupta 2007]; 0.25 mM for alpha-tocopherol [Gupta 2007]; 0.6 mM for ellagic acid [Gupta 2007]; 0.8 mM for bromosulfophthalein [Gupta 2007]; 5 mM for quercetin [Gupta 2007]; 12 mM for alizarin [Gupta 2007]
KM in Setaria cervi: 0.61 mM for glutathione [Gupta 2007]; 2.22 mM for 1-chloro-2,4-dinitrobenzene [Gupta 2007]; 0.11 mM for glutathione (native enzyme) [Ahmad 2008a]; 2.5 mM for 1-chloro-2,4-dinitrobenzene (native enzyme) [Ahmad 2008a]
kcat in Setaria cervi: 1515 s-1 for 1-chloro-2,4-dinitrobenzene [Gupta 2007]
Specific activity in Setaria cervi: 4.6 µmol/min/mg (somatic extract) [Gupta 2007]; 1220 µmol/min/mg (after 265.9fold purification) [Gupta 2007]; 0.041 µmol/min/mg (cytosolic extract, using 1-chloro-2,4-dinitrobenzene as a substrate) [Ahmad 2008a]; 13.4 µmol/min/mg (after 43.2fold purification, using 1-chloro-2,4-dinitrobenzene as a substrate) [Ahmad 2008a]
Localisation in Setaria cervi: cytosol [Ahmad 2008a]; microsome [Ahmad 2008a]
Subunits in Setaria cervi: homodimer (2 * 24600, MALDI-TOF spectrometry) [Ahmad 2008a]
Molecular weight in Setaria cervi: 25800 Da (MALDI-TOF mass spectrometry) [Gupta 2007]; 26000 Da (SDS-PAGE) [Gupta 2007]; 24600 Da (2 * 24600, MALDI-TOF spectrometry) [Ahmad 2008a]; 49200 Da (gel filtration) [Ahmad 2008a]
pH optimum in Setaria cervi: 7.5 [Gupta 2007]
pH range in Setaria cervi: 4.5-8 [Ahmad 2008a]
Temperature optimum in Setaria cervi: 40 °C [Gupta 2007]
Purification in Setaria cervi: GSH-agarose affnity column chromatography, DEAE-Sephadex gel filtration, and GSH-agarose affinity column chromatography [Gupta 2007]; ammonium sulfate precipitation, carboxymethyl-Sepharose column chromatography, and GSH-Sepharose affinity chromatography followed by ultrafiltration [Ahmad 2008a]
Names used in Setaria cervi: glutathione-S-transferase [Gupta 2007]; GST-26 [Gupta 2007]; glutathione S-transferase [Ahmad 2008a]; GST [Ahmad 2008a]

Protein in Thermosynechococcus vestitus: tlr0207 (Q8DMB4) [Wiktelius 2007]; studied in [Feil 2009]
Substrates and products in Thermosynechococcus vestitus: glutathione + 1,2-epoxy-3-(p-nitrophenoxy)propane -> ? [Wiktelius 2007]; glutathione + 1-chloro-2,4-dinitrobenzene -> S-(2,4-dinitrophenyl)-glutathione + HCl [Wiktelius 2007]; glutathione + 4-chloro-7-nitrobenzo-2-oxa-1,3-diazole -> ? [Wiktelius 2007]; glutathione + 4-nitrobenzyl chloride -> ? [Wiktelius 2007]; glutathione + allyl-isothiocyanate -> ? [Wiktelius 2007]; glutathione + cumene hydroperoxide -> ? [Wiktelius 2007]; glutathione + cyclohexyl-isothiocyanate -> ? [Wiktelius 2007]; glutathione + ethacrynic acid -> ? [Wiktelius 2007]; glutathione + H2O2 -> ? [Wiktelius 2007]; glutathione + phenethyl-isothiocyanate -> ? [Wiktelius 2007]; glutathione + propyl-isothiocyanate -> ? [Wiktelius 2007]; glutathione + sulforaphane -> ? [Wiktelius 2007]; glutathione + trans-2-nonenal -> ? [Wiktelius 2007]; no activity with 1,2-dichloro-4-nitrobenzene, iodomethane, 1-iodopenthane, and dichloromethane [Wiktelius 2007]
Inhibitors (-) in Thermosynechococcus vestitus: Cibacron blue [Wiktelius 2007]; hexyl glutathione [Wiktelius 2007]
IC50 in Thermosynechococcus vestitus: 0.00000075 mM for Cibacron blue (at 30°C in 0.1 M potassium phosphate buffer) [Wiktelius 2007]; 0.5 mM for hexyl glutathione (at 30°C in 0.1 M potassium phosphate buffer) [Wiktelius 2007]
KM in Thermosynechococcus vestitus: 0.047 mM for glutathione (at 30°C in 0.1 M potassium phosphate buffer) [Wiktelius 2007]; 0.16 mM for phenethyl-isothiocyanate (at 30°C in 0.1 M potassium phosphate buffer) [Wiktelius 2007]
kcat in Thermosynechococcus vestitus: 17 s-1 for glutathione (at 30°C in 0.1 M potassium phosphate buffer) [Wiktelius 2007]; 21.4 s-1 for phenethyl-isothiocyanate (at 30°C in 0.1 M potassium phosphate buffer) [Wiktelius 2007]
Specific activity in Thermosynechococcus vestitus: 0.038 µmol/min/mg (using H2O2 as a substrate) [Wiktelius 2007]; 0.04 µmol/min/mg (using 4-nitrobenzyl chloride as a substrate) [Wiktelius 2007]; 0.14 µmol/min/mg (using 1-chloro-2,4-dinitrobenzene as a substrate) [Wiktelius 2007]; 0.15 µmol/min/mg (using ethacrynic acid as a substrate) [Wiktelius 2007]; 0.24 µmol/min/mg (using cumene hydroperoxide as a substrate) [Wiktelius 2007]; 0.34 µmol/min/mg (using 1,2-epoxy-3-(p-nitrophenoxy)propane as a substrate) [Wiktelius 2007]; 1.54 µmol/min/mg (using 4-chloro-7-nitrobenzo-2-oxa-1,3-diazole as a substrate) [Wiktelius 2007]; 5 µmol/min/mg (using sulforaphane as a substrate) [Wiktelius 2007]; 8 µmol/min/mg (using propyl-isothiocyanate as a substrate) [Wiktelius 2007]; 10.04 µmol/min/mg (using trans-2-nonenal as a substrate) [Wiktelius 2007]; 11 µmol/min/mg (using cyclohexyl-isothiocyanate as a substrate) [Wiktelius 2007]; 14 µmol/min/mg (using allyl-isothiocyanate as a substrate) [Wiktelius 2007]; 33 µmol/min/mg (using phenethyl-isothiocyanate as a substrate) [Wiktelius 2007]
Thermal stability in Thermosynechococcus vestitus: 100 °C (almost 100% of its activity retained after incubation at 70°C) [Wiktelius 2007]
Crystal structure in Thermosynechococcus vestitus: purified recombinant enzyme, hanging-drop vapour-diffusion method, 22°C, 0.002 ml of 6 mg/ml protein in 10 mM Tris-HCl buffer, pH 7.8, and 1 mM EDTA, is mixed with 0.002 ml of reservoir solution containing 25-35% v/v pentaerythritol propoxylate, 0.2 M potassium chloride and 50 mM HEPES buffer, pH 7.5, 3 days, X-ray diffraction structure determination and analysis at 1.45 A resolution, molecular replacement [Feil 2009]
Cloning in Thermosynechococcus vestitus: expression in Escherichia coli [Feil 2009]
Purification in Thermosynechococcus vestitus: glutathione Sepharose column chromatography [Wiktelius 2007]; recombinant enzyme from Escherichia coli by glutathione affinity chromatography and dialysis [Feil 2009]
Names used in Thermosynechococcus vestitus: Chi class GST [Wiktelius 2007]; Chi GST [Feil 2009]; glutathione S-transferase [Feil 2009]; GST [Feil 2009]

Protein in Schistosoma mansoni: studied in [Dirr 1994, Girardini 2002]; P15964 [Torres-Rivera 2008a]
Natural substrates and products in Schistosoma mansoni: RX + glutathione -> HX + R-S-glutathione [Dirr 1994]; RX + glutathione -> HX + R-S-glutathione (participates in detoxification) [Girardini 2002]
Substrates and products in Schistosoma mansoni: glutathione + 1-chloro-2,4-dinitrobenzene -> S-2,4-dinitrophenylglutathione + HCl (low activity towards the substrate) [Girardini 2002]; glutathione + ethacrynic acid -> ? (low activity towards substrate) [Girardini 2002]; glutathione + hydroxyethyldisulfide -> ? [Girardini 2002]; enzyme has glutathione-dependent dehydroascorbate reductase and thiol transferase activity [Girardini 2002]; glutathione + 1,2-dichloro-4-nitrobenzene -> ? [Torres-Rivera 2008a]; glutathione + 1-chloro-2,4-dinitrobenzene -> S-(2,4-dinitrophenyl)glutathione + HCl [Torres-Rivera 2008a]; glutathione + 4-hydroxynon-2-enal -> ? [Torres-Rivera 2008a]; glutathione + cumene hydroperoxide -> ? [Torres-Rivera 2008a]; glutathione + ethacrynic acid -> ? [Torres-Rivera 2008a]; glutathione + hexa-2,4-dienal -> ? [Torres-Rivera 2008a]; glutathione + trans-2-nonenal -> ? [Torres-Rivera 2008a]; glutathione + trans-4-phenyl-3-buten-2-one -> ? [Torres-Rivera 2008a]; glutathione + trans-trans-2,4-decadienal -> ? [Torres-Rivera 2008a]; bromosulphthalein and 1,2-epoxy-3-(4-nitrophenoxy) propane are no substrates [Torres-Rivera 2008a]
Inhibitors (-) in Schistosoma mansoni: bromosulfophthalein [Girardini 2002]; Evan's blue [Girardini 2002]; Hematin [Girardini 2002]; 1-Amino-4-{[4-({4-chloro-6-[(2-sulfophenyl)amino]-1,3,5-triazin-2-yl}amino)-3-sulfophenyl]amino}-9,10-dioxo-9,10-dihydro-2-anthracenesulfonic acid [Torres-Rivera 2008a]; albendazole [Torres-Rivera 2008a]; bilirubin [Torres-Rivera 2008a]; bithionol [Torres-Rivera 2008a]; Bromosulphthalein [Torres-Rivera 2008a]; haematin [Torres-Rivera 2008a]; Hexachlorophene [Torres-Rivera 2008a]; protoporphyrin IX [Torres-Rivera 2008a]; Triphenyltin chloride [Torres-Rivera 2008a]
KM in Schistosoma mansoni: 0.23 mM for hydroxyethyldisulfide [Girardini 2002]; 0.32 mM for glutathione [Girardini 2002]; 0.37 mM for glutathione [Torres-Rivera 2008a]; 3.36 mM for 1-chloro-2,4-dinitrobenzene [Torres-Rivera 2008a]
Localisation in Schistosoma mansoni: cytosol [Torres-Rivera 2008a]
Subunits in Schistosoma mansoni: dimer (2 * 26000, gel filtration) [Torres-Rivera 2008a]
Molecular weight in Schistosoma mansoni: 26000 Da (2 * 26000, gel filtration) [Torres-Rivera 2008a]
pH optimum in Schistosoma mansoni: 8 (phosphate buffer) [Girardini 2002]; 8.7 (Tris buffer) [Girardini 2002]
pI in Schistosoma mansoni: 7.4 (isoelectric focusing) [Torres-Rivera 2008a]
Crystal structure in Schistosoma mansoni: hanging drop vapor diffusion method [Dirr 1994]
Names used in Schistosoma mansoni: glutathione S-transferase [Torres-Rivera 2008a]; GST [Torres-Rivera 2008a]

Protein in Plasmodium falciparum: studied in [Burmeister 2003, Hiller 2006, Tripathi 2007]; GST (Q8MU52) [Torres-Rivera 2008a]
Reaction and mechanism in Plasmodium falciparum: RX + glutathione = HX + R-S-glutathione (substrate binding: Tyr9 is responsible for the deprotonation of GSH and Lys15, but also Gln71 are involved, active site and substrate binding structure, overview) [Hiller 2006]
Substrates and products in Plasmodium falciparum: glutathione + 1-chloro-2,4-dinitrobenzene -> chloride + 2,4-dinitrophenyl-glutathione (substrate binding structure, overview) [Hiller 2006]; artemisinin is no substrate for glutathione transferase activity but for peroxidase activity, as is cumene hydroperoxide [Hiller 2006]; glutathione + 1-chloro-2,4-dinitrobenzene -> S-(2,4-dinitrophenyl)glutathione + HCl [Torres-Rivera 2008a]; glutathione + ethacrynic acid -> ? [Torres-Rivera 2008a]
Inhibitors (-) in Plasmodium falciparum: ferriprotoporphyrin IX (in presence of glutathione, GST serves as ligand for parasitotoxic ferriprotoporphyrin IX with a high- and a low-affinity binding site, uncompetitive inhibition type, overview) [Hiller 2006]; structural and mechanistic studies on ligand binding and enzyme inhibition, overview [Hiller 2006]; S-hexylglutathione (binding structure, overview) [Hiller 2006]; 1-Amino-4-{[4-({4-chloro-6-[(2-sulfophenyl)amino]-1,3,5-triazin-2-yl}amino)-3-sulfophenyl]amino}-9,10-dioxo-9,10-dihydro-2-anthracenesulfonic acid [Torres-Rivera 2008a]; haematin [Torres-Rivera 2008a]; protoporphyrin IX [Torres-Rivera 2008a]
Ki in Plasmodium falciparum: 0.0005 mM for Cibacron blue 3GA [Torres-Rivera 2008a]; 0.01 mM for protoporphyrin IX [Torres-Rivera 2008a]; 0.01 mM for haematin [Torres-Rivera 2008a]
KM in Plasmodium falciparum: 0.16 mM for glutathione [Torres-Rivera 2008a]; 2 mM for 1-chloro-2,4-dinitrobenzene (Km above 2.0 mM) [Torres-Rivera 2008a]
Localisation in Plasmodium falciparum: cytosol [Torres-Rivera 2008a]
Variants in Plasmodium falciparum: C101A (site-directed mutagenesis, the mutant shows unaltered ligand binding compared to the wild-type enzyme) [Hiller 2006]; C86A (site-directed mutagenesis, the mutant shows unaltered ligand binding compared to the wild-type enzyme) [Hiller 2006]; K15E (site-directed mutagenesis, the mutant shows altered ligand binding compared to the wild-type enzyme) [Hiller 2006]; Q71E (site-directed mutagenesis, the mutant shows altered ligand binding compared to the wild-type enzyme) [Hiller 2006]; Y211F (site-directed mutagenesis, the mutant shows unaltered ligand binding compared to the wild-type enzyme) [Hiller 2006]; Y9F (site-directed mutagenesis, the mutant shows unaltered ligand binding compared to the wild-type enzyme) [Hiller 2006]
Subunits in Plasmodium falciparum: tertiary and quaternary structure of the enzyme with bound S-hexylglutathione [Hiller 2006]; tetramer (a tetramer that dissociates into dimers in the presence of glutathione) [Hiller 2006]; homodimer (2 * 25000) [Torres-Rivera 2008a]; dimer (active enzyme form, in the presence of 2 mM glutathione) [Tripathi 2007]; tetramer (4 * 26000, gel filtration, inactive enzyme form under native conditions) [Tripathi 2007]
Molecular weight in Plasmodium falciparum: 25000 Da (2 * 25000) [Torres-Rivera 2008a]; 26000 Da (4 * 26000, gel filtration, inactive enzyme form under native conditions) [Tripathi 2007]; 104000 Da (gel filtration) [Tripathi 2007]
pH optimum in Plasmodium falciparum: 6.5 (assay at) [Hiller 2006]
Temperature optimum in Plasmodium falciparum: 37 °C (assay at) [Hiller 2006]
pH stability in Plasmodium falciparum: 4-10 (for the GST dimer, the secondary structure is stable between pH 5.0 and 8.0, decrease in pH below 5.0 or increase in pH above 8.0 results in denaturation of the enzyme as indicated by a significant loss in secondary structure, at pH 4.0 or below and pH 10.0 almost complete loss of secondary structure is observed, for the GST tetramer a sigmoidal dependence of the loss of secondary structure on the pH value is observed, between pH 10.0 and 6.0 no alteration is determined, decrease in pH below 6.0 results in loss of secondary structure, even at a pH as low as 3.0 only a partial loss of secondary structure of about 50% is observed) [Tripathi 2007]
Crystal structure in Plasmodium falciparum: recombinant enzyme expressed in bacterial cells, hanging-drop vapour diffusion. X-ray intensity data to 2.8 A resolution are collected from an orthorhombic crystal form with unit-cell parameters a = 62.2, b = 88.3, c = 75.3 A [Burmeister 2003]; purified recombinant wild-type GST in complex with inhibitor S-hexylglutathione, 22°C, hanging drop vapour diffusion method, from 60 mM CaCl2, 30 mM HEPES, pH 7.5, 8.4% PEG 400, 3.4 mg GST/ml, and 1.4 mM S-hexylglutathione, the reservoir solution contains 150 mM CaCl2, 75 mM HEPES, pH 7.5, and 21% PEG 400, X-ray diffraction structure determination and analysis at 2.4 A resolution [Hiller 2006]
Cloning in Plasmodium falciparum: overexpression of wild-type and mutant enzymes in Escherichia coli [Hiller 2006]; expressed in Escherichia coli M15 cells [Tripathi 2007]
Purification in Plasmodium falciparum: Ni-NTA agarose chromatography [Tripathi 2007]
Names used in Plasmodium falciparum: glutathione S-transferase [Hiller 2006, Torres-Rivera 2008a, Tripathi 2007]; GST [Hiller 2006, Torres-Rivera 2008a, Tripathi 2007]

Protein in Penaeus vannamei: a marine shrimp, a mu class isozyme [Contreras-Vergara 2007]; Q49SB0 [Zhou 2009, Salazar-Medina 2010]
Substrates and products in Penaeus vannamei: glutathione + 1-chloro-2,4-dinitrobenzene -> chloride + 2,4-dinitrophenyl-glutathione [Contreras-Vergara 2007]; glutathione + 1-chloro-2,4-dinitrobenzene -> S-(2,4-dinitrophenyl)glutathione + HCl [Zhou 2009, Salazar-Medina 2010]
Metals and ions in Penaeus vannamei: the residues that coordinate the metal ion in the shrimp GST are N59, Q72 from one monomer and D106 from the partner chain [Salazar-Medina 2010]
Inhibitors (-) in Penaeus vannamei: Cd2+ (binds in the GSH-binding site by coordination with Asp and Gln residues, molecular modeling, overview) [Salazar-Medina 2010]; Cu2+ [Salazar-Medina 2010]
IC50 in Penaeus vannamei: 0.00039 mM for Cd2+ [Salazar-Medina 2010]; 0.00477 mM for Cu2+ [Salazar-Medina 2010]
KM in Penaeus vannamei: a sequential steady-state kinetic mechanism [Contreras-Vergara 2007]; 0.335 mM for glutathione (pH 6.5, 25°C) [Contreras-Vergara 2007]; 0.39 mM for 1-chloro-2,4-dinitrobenzene (pH 6.5, 25°C) [Contreras-Vergara 2007]
kcat in Penaeus vannamei: 1.15 s-1 for 1-chloro-2,4-dinitrobenzene (pH 6.5, 25°C) [Contreras-Vergara 2007]; 251.2 s-1 for 1-chloro-2,4-dinitrobenzene (pH 6.5, 25°C) [Contreras-Vergara 2007]; 274.4 s-1 for glutathione (pH 6.5, 25°C) [Contreras-Vergara 2007]
Specific activity in Penaeus vannamei: 440.1 µmol/min/mg (purified native enzyme) [Contreras-Vergara 2007]
Function in Penaeus vannamei: physiological function (glutathione S-transferases are a family of detoxifying enzymes that catalyze the conjugation of glutathione to electrophiles, thereby increasing the solubility of xenobiotics and aiding its excretion from the cell) [Salazar-Medina 2010]
Expression in Penaeus vannamei: down-regulated (pH stress downregulates enzyme expression in gills) [Zhou 2009]; up-regulated (pH stress upregulates enzyme expression in hepatopancreas and hematocytes, Mu-GST expression is stimulated by acidic pH) [Zhou 2009]
Source tissue in Penaeus vannamei: gill [Contreras-Vergara 2007, Zhou 2009]; hematocyte [Zhou 2009]; hepatopancreas (highest Mu-GST expression rate) [Zhou 2009]; Mu-class GST tissue expression profile, the isozyme shows ubiquitous expression, regulated by pH levels, overview [Zhou 2009]; stomach [Zhou 2009]
Subunits in Penaeus vannamei: dimer (2 * 25000, SDS-PAGE) [Contreras-Vergara 2007]
Molecular weight in Penaeus vannamei: 25000 Da (2 * 25000, SDS-PAGE) [Contreras-Vergara 2007]; 50000 Da (about, native PAGE) [Contreras-Vergara 2007]
pH optimum in Penaeus vannamei: 7 [Zhou 2009]; 6.5 (assay at) [Salazar-Medina 2010]
pH range in Penaeus vannamei: 5-10 (activity range, pH profile, overview) [Zhou 2009]
Temperature optimum in Penaeus vannamei: 15 °C [Zhou 2009]; 25 °C (assay at) [Salazar-Medina 2010]
Temperature range in Penaeus vannamei: 4-75 °C (activity range, temperature profile, overview) [Zhou 2009]
pH stability in Penaeus vannamei: survival rates after 24 h at different pH values, overview [Zhou 2009]
Cloning in Penaeus vannamei: Mu-GST, quantitative real-time PCR expression analysis, recombinant expression in Escherichia coli strain DH5alpha [Zhou 2009]; a synthetic GST gene based on the wild type amino acid sequence, changing the second residue to an isoleucine, is overexpressed in Escherichia coli strain BL21 to obtain GST as a soluble protein [Salazar-Medina 2010]
Purification in Penaeus vannamei: native enzyme 106fold from gills by glutathione affinity chromatography to homogeneity [Contreras-Vergara 2007]; recombinant Ile2 enzyme variant from Escherichia coli strain BL21 by glutathione affinity chromatography [Salazar-Medina 2010]
Names used in Penaeus vannamei: glutathione S-transferase [Contreras-Vergara 2007, Zhou 2009, Salazar-Medina 2010]; GST [Contreras-Vergara 2007, Zhou 2009, Salazar-Medina 2010]; Mu-class GST [Zhou 2009]; Mu-GST [Zhou 2009]; mu class glutathione S-transferase [Salazar-Medina 2010]

Protein in Macrobrachium vollenhovenii: studied in [Adewale 2005, Adewale 2004]
Substrates and products in Macrobrachium vollenhovenii: 1-chloro-2,4-dinitrobenzene + GSH -> 1-glutathionyl-2,4-dinitrobenzene + HCl [Adewale 2005]; 7-chloro-4-nitrobenzo-2-oxa-1,3-diazole + GSH -> 7-chloro-4-glutathionylbenzo-2-oxa-1,3-diazole [Adewale 2005]; 1-chloro-2,4-dinitrobenzene + GSH -> S-(2,4-dinitrophenyl)glutathione + HCl [Adewale 2004]; 7-chloro-4-nitrobenzo-2-oxa-1,3-diazole + GSH -> ? [Adewale 2004]
Inhibitors (-) in Macrobrachium vollenhovenii: Cl- (inhibits reaction with 1-chloro-2,4-dinitrobenzene with IC50: 0.12 mM. No inhibitory effect on the reaction with 7-chloro-4-nitrobenzo-2-oxa-1,3-diazole) [Adewale 2005]; NaCl (IC50: 0.115 mM) [Adewale 2005]; nitrite [Adewale 2005]; 1-chloro-2,3-dinitrobenzene [Adewale 2004]; 1-chloro-2,4-dinitrobenzene [Adewale 2004]; Cibacron blue (IC50: 10 nM) [Adewale 2004]; GSH [Adewale 2004]; Hematin (IC50: 0.005 mM) [Adewale 2004]; NEM (IC50: 33 mM) [Adewale 2004]; S-hexylglutathione (IC50: 0.34 mM) [Adewale 2004]
Ki in Macrobrachium vollenhovenii: 10 mM for nitrite (reaction with 7-chloro-4-nitrobenzo-2-oxa-1,3-diazole) [Adewale 2005]; 17 mM for nitrite (reaction with 1-chloro-2,4-dinitrobenzene) [Adewale 2005]; 1.09 mM for 1-chloro-2,4-dinitrobenzene [Adewale 2004]; 1.13 mM for GSH [Adewale 2004]
IC50 in Macrobrachium vollenhovenii: 0.115 mM for NaCl (IC50: 0.115 mM) [Adewale 2005]; 0.12 mM for Cl- (inhibits reaction with 1-chloro-2,4-dinitrobenzene with IC50: 0.12 mM. No inhibitory effect on the reaction with 7-chloro-4-nitrobenzo-2-oxa-1,3-diazole) [Adewale 2005]; 0.00001 mM for Cibacron blue (IC50: 10 nM) [Adewale 2004]; 0.005 mM for Hematin (IC50: 0.005 mM) [Adewale 2004]; 0.34 mM for S-hexylglutathione (IC50: 0.34 mM) [Adewale 2004]; 33 mM for NEM (IC50: 33 mM) [Adewale 2004]
KM in Macrobrachium vollenhovenii: 2.03 mM for 1-chloro-2,4-dinitrobenzene [Adewale 2005, Adewale 2004]; 2.2 mM for 7-Chloro-4-nitrobenzo-2-oxa-1,3-diazole [Adewale 2005]; 1.31 mM for GSH [Adewale 2004]
kcat in Macrobrachium vollenhovenii: 20.3 s-1 for GSH [Adewale 2004]; 20.3 s-1 for 1-chloro-2,4-dinitrobenzene [Adewale 2004]
Specific activity in Macrobrachium vollenhovenii: 12.36 µmol/min/mg [Adewale 2004]
Source tissue in Macrobrachium vollenhovenii: eye (25 nM/min*mg in crude extract) [Adewale 2005]; hepatopancreas (520 nM/min*mg in crude extract) [Adewale 2005]; intestine (30.5 nM/min*mg in crude extract) [Adewale 2005]; muscle (11 nM/min*mg in crude extract) [Adewale 2005]
Subunits in Macrobrachium vollenhovenii: dimer (2 * 24100, SDS-PAGE) [Adewale 2004]
Molecular weight in Macrobrachium vollenhovenii: 24100 Da (2 * 24100, SDS-PAGE) [Adewale 2004]; 46000 Da (gel filtration) [Adewale 2004]
Temperature optimum in Macrobrachium vollenhovenii: 40 °C [Adewale 2005]
Stability in Macrobrachium vollenhovenii: low guanidine-HCl concentrations, less than 0.5 M, denature the enzyme, complete renaturation is possible. At higher concentrations of the denaturant, 0.5-4 M, complete renaturation is not achieved. The extent of renaturation is a function of protein concentration [Adewale 2004]
Storage in Macrobrachium vollenhovenii: -20°C, 10% glycerol, stable for 4 months [Adewale 2004]
Renaturation in Macrobrachium vollenhovenii: low guanidine-HCl concentrations, less than 0.5 M, denature the enzyme, complete renaturation is possible. At higher concentrations of the denaturant, 0.5-4 M, complete renaturation is not achieved. The extent of renaturation is a function of protein concentration [Adewale 2004]

Protein in Tetranychus urticae: two-spotted spider mite [Pavlidi 2015]
Substrates and products in Tetranychus urticae: 1,2-dichloro-4-nitrobenzene + glutathione -> ? (low activity) [Pavlidi 2015]; 1-chloro-2,4-dinitrobenzene + glutathione -> S-(2,4-dinitrophenyl)glutathione + HCl (best substrate) [Pavlidi 2015]; cumene hydroperoxide + glutathione -> ? [Pavlidi 2015]
Inhibitors (-) in Tetranychus urticae: abamectin (competitive inhibition (38.46% at 0.05 mM) of isoform GSTd14) [Pavlidi 2015]; bifenthrin (7.27% inhibition of isoform GSTd10 at 0.05 mM) [Pavlidi 2015]; clofentezine (28.05% inhibition of isoform GSTd14 at 0.05 mM and 27.68% inhibition of isoform GSTm09 at 0.05 mM) [Pavlidi 2015]; hexythiazox (11.21% inhibition of isoform GSTd14 at 0.05 mM and 12.94% inhibition of isoform GSTm09 at 0.05 mM) [Pavlidi 2015]; pyridaben (25.84% inhibition of isoform GSTm09 at 0.05 mM) [Pavlidi 2015]
KM in Tetranychus urticae: 0.26 mM for 1-chloro-2,4-dinitrobenzene (isoform GSTm09, at pH 6.5 and 25°C) [Pavlidi 2015]; 0.33 mM for glutathione (isoform GSTd10, at pH 6.5 and 25°C) [Pavlidi 2015]; 0.84 mM for 1-chloro-2,4-dinitrobenzene (isoform GSTd10, at pH 6.5 and 25°C) [Pavlidi 2015]; 1.69 mM for 1-chloro-2,4-dinitrobenzene (isoform GSTd14, at pH 6.5 and 25°C) [Pavlidi 2015]; 2.34 mM for glutathione (isoform GSTm09, at pH 6.5 and 25°C) [Pavlidi 2015]; 3.79 mM for glutathione (isoform GSTd14, at pH 6.5 and 25°C) [Pavlidi 2015]
kcat in Tetranychus urticae: 0.02 s-1 for glutathione (isoform GSTd14, at pH 6.5 and 25°C) [Pavlidi 2015]; 0.027 s-1 for glutathione (isoform GSTd10, at pH 6.5 and 25°C) [Pavlidi 2015]; 0.03 s-1 for 1-chloro-2,4-dinitrobenzene (isoform GSTd14, at pH 6.5 and 25°C) [Pavlidi 2015]; 0.051 s-1 for 1-chloro-2,4-dinitrobenzene (isoform GSTd10, at pH 6.5 and 25°C) [Pavlidi 2015]; 0.25 s-1 for 1-chloro-2,4-dinitrobenzene (isoform GSTm09, at pH 6.5 and 25°C) [Pavlidi 2015]; 0.39 s-1 for glutathione (isoform GSTm09, at pH 6.5 and 25°C) [Pavlidi 2015]
kcat/KM in Tetranychus urticae: 0.005 mM-1 s-1 for glutathione (isoform GSTd14, at pH 6.5 and 25°C) [Pavlidi 2015]; 0.018 mM-1 s-1 for 1-chloro-2,4-dinitrobenzene (isoform GSTd14, at pH 6.5 and 25°C) [Pavlidi 2015]; 0.06 mM-1 s-1 for 1-chloro-2,4-dinitrobenzene (isoform GSTd10, at pH 6.5 and 25°C) [Pavlidi 2015]; 0.08 mM-1 s-1 for glutathione (isoform GSTd10, at pH 6.5 and 25°C) [Pavlidi 2015]; 0.17 mM-1 s-1 for glutathione (isoform GSTm09, at pH 6.5 and 25°C) [Pavlidi 2015]; 0.94 mM-1 s-1 for 1-chloro-2,4-dinitrobenzene (isoform GSTm09, at pH 6.5 and 25°C) [Pavlidi 2015]
Specific activity in Tetranychus urticae: 0.01 µmol/min/mg (isoform GSTd10, with 1,2-dicloro-4-nitrobenzene as substrate, at pH 6.5 and 25°C) [Pavlidi 2015]; 0.08 µmol/min/mg (isoform GSTd14, with 1,2-dicloro-4-nitrobenzene as substrate, at pH 6.5 and 25°C) [Pavlidi 2015]; 0.09 µmol/min/mg (isoform GSTm09, with 1,2-dicloro-4-nitrobenzene as substrate, at pH 6.5 and 25°C) [Pavlidi 2015]; 0.1 µmol/min/mg (isoform GSTd14, with cumene hydroperoxide as substrate, at pH 6.5 and 25°C) [Pavlidi 2015]; 0.34 µmol/min/mg (isoform GSTd10, with cumene hydroperoxide as substrate, at pH 6.5 and 25°C) [Pavlidi 2015]; 0.69 µmol/min/mg (isoform GSTd14, with 1-chloro-2,4-dinitrobenzene as substrate, at pH 6.5 and 25°C) [Pavlidi 2015]; 1.1 µmol/min/mg (isoform GSTd10, with 1-chloro-2,4-dinitrobenzene as substrate, at pH 6.5 and 25°C) [Pavlidi 2015]; 3.34 µmol/min/mg (isoform GSTm09, with cumene hydroperoxide as substrate, at pH 6.5 and 25°C) [Pavlidi 2015]; 15.94 µmol/min/mg (isoform GSTm09, with 1-chloro-2,4-dinitrobenzene as substrate, at pH 6.5 and 25°C) [Pavlidi 2015]
Cloning in Tetranychus urticae: expressed in Escherichia coli BL21(DE3) cells [Pavlidi 2015]
Purification in Tetranychus urticae: Ni-NTA column chromatography [Pavlidi 2015]
Names used in Tetranychus urticae: glutathione S-transferase [Pavlidi 2015]; GSTD10 (isoform) [Pavlidi 2015]; GSTd14 (isoform) [Pavlidi 2015]; GSTm09 (isoform) [Pavlidi 2015]

Protein in Bulinus truncatus: isozymes GST2 and GST3 [Abdalla 2006]
Substrates and products in Bulinus truncatus: glutathione + 1-chloro-2,4-dinitrobenzene -> chloride + 2,4-dinitrophenyl-glutathione [Abdalla 2006]
Inhibitors (-) in Bulinus truncatus: bromosulfophthalein [Abdalla 2006]; Cibacron blue [Abdalla 2006]; Ethacrynic acid [Abdalla 2006]; Hematin [Abdalla 2006]; Indocyanine green [Abdalla 2006]
IC50 in Bulinus truncatus: 0.00003 mM for Hematin (isozyme GST2) [Abdalla 2006]; 0.00044 mM for Cibacron blue (isozyme GST3) [Abdalla 2006]; 0.00074 mM for Ethacrynic acid (isozyme GST3) [Abdalla 2006]; 0.00076 mM for Cibacron blue (isozyme GST2) [Abdalla 2006]; 0.00079 mM for Ethacrynic acid (isozyme GST2) [Abdalla 2006]; 0.0076 mM for Indocyanine green (isozyme GST2) [Abdalla 2006]; 0.0407 mM for Hematin (isozyme GST3) [Abdalla 2006]; 0.0479 mM for bromosulfophthalein (isozyme GST2) [Abdalla 2006]; 0.055 mM for bromosulfophthalein (isozyme GST3) [Abdalla 2006]; 0.089 mM for Indocyanine green (isozyme GST3) [Abdalla 2006]
KM in Bulinus truncatus: 0.0054 mM for glutathione (pH 8.5, 25°C, isozyme GST2) [Abdalla 2006]; 0.0091 mM for glutathione (pH 6.0, 25°C, isozyme GST2) [Abdalla 2006]; 0.011 mM for 1-chloro-2,4-dinitrobenzene (pH 8.5, 25°C, isozyme GST3) [Abdalla 2006]; 0.012 mM for glutathione (pH 7.0, 25°C, isozyme GST2) [Abdalla 2006]; 0.014 mM for 1-chloro-2,4-dinitrobenzene (pH 8.5, 25°C, isozyme GST2) [Abdalla 2006]; 0.0175 mM for glutathione (pH 6.5, 25°C, isozyme GST2) [Abdalla 2006]; 0.024 mM for 1-chloro-2,4-dinitrobenzene (pH 7.0, 25°C, isozyme GST2) [Abdalla 2006]; 0.026 mM for 1-chloro-2,4-dinitrobenzene (pH 7.0, 25°C, isozyme GST3) [Abdalla 2006]; 0.037 mM for 1-chloro-2,4-dinitrobenzene (pH 6.5, 25°C, isozyme GST2) [Abdalla 2006]; 0.058 mM for 1-chloro-2,4-dinitrobenzene (pH 6.5, 25°C, isozyme GST3) [Abdalla 2006]; 0.061 mM for 1-chloro-2,4-dinitrobenzene (pH 6.0, 25°C, isozyme GST3) [Abdalla 2006]; 0.064 mM for glutathione (pH 6.0, 25°C, isozyme GST3) [Abdalla 2006]; 0.11 mM for 1-chloro-2,4-dinitrobenzene (pH 6.0, 25°C, isozyme GST2) [Abdalla 2006]; 0.15 mM for glutathione (pH 6.5, 25°C, isozyme GST3) [Abdalla 2006]
pH optimum in Bulinus truncatus: 6-6.5 [Abdalla 2006]
pH range in Bulinus truncatus: 6-8.5 [Abdalla 2006]
Temperature optimum in Bulinus truncatus: 45 °C (isozyme GST2) [Abdalla 2006]; 50 °C (isozyme GST3) [Abdalla 2006]
Temperature range in Bulinus truncatus: 25-70 °C [Abdalla 2006]
pH stability in Bulinus truncatus: 3.5 (isozymes GST2 and GST3, inactivation) [Abdalla 2006]; 6-9 (20 h, isozymes GST2 and GST3, completely stable) [Abdalla 2006]
Purification in Bulinus truncatus: native isozymes GST2 and GST3 by ion exchange and glutathione affinity chromatography to homogeneity [Abdalla 2006]
Names used in Bulinus truncatus: glutathione S-transferase [Abdalla 2006]; GST [Abdalla 2006]

References:
[Dirr 1994] Dirr, H.; Reinemer, P.; Huber, R. X-ray crystal structures of cytosolic glutathione S-transferases. Implications for protein architecture, substrate recognition and catalytic function (1994), Eur. J. Biochem., 220, 645-661.
[Girardini 2002] Girardini, J.; Amirante, A.; Zemzoumi, K.; Serra, E. Characterization of an omega-class glutathione S-transferase from Schistosoma mansoni with glutaredoxin-like dehydroascorbate reductase and thiol transferase activities (2002), Eur. J. Biochem., 269, 5512-5521.
[Burmeister 2003] Burmeister, C.; Perbandt, M.; Betzel, C.; Walter, R.D.; Liebau, E. Crystallization and preliminary X-ray diffraction studies of the glutathione S-transferase from Plasmodium falciparum (2003), Acta Crystallogr. Sect. D, 59, 1469-1471.
[Adewale 2005] Adewale, I.O.; Afolayan, A. Organ distribution and kinetics of glutathione transferase from African river prawn, Macrobrachium vollenhovenii (Herklots) (2005), Aquat. Toxicol., 71, 193-202.
[Adewale 2004] Adewale, I.O.; Afolayan, A. Purification and catalytic properties of glutathione transferase from the hepatopancreas of crayfish Macrobrachium vollenhovenii (herklots) (2004), J. Biochem. Mol. Toxicol., 18, 332-344.
[Abdalla 2006] Abdalla, A.; El-Mogy, M.; Farid, N.M.; El-Sharabasy, M. Two glutathione S-transferase isoenzymes purified from Bulinus truncatus (Gastropoda: Planorbidae) (2006), Comp. Biochem. Physiol. B, 143B, 76-84.
[Contreras-Vergara 2007] Contreras-Vergara, C.A.; Valenzuela-Soto, E.; Garcia-Orozco, K.D.; Sotelo-Mundo, R.R.; Yepiz-Plascencia, G. A Mu-class glutathione S-transferase from gills of the marine shrimp Litopenaeus vannamei: purification and characterization (2007), J. Biochem. Mol. Toxicol., 21, 62-67.
[Hiller 2006] Hiller, N.; Fritz-Wolf, K.; Deponte, M.; Wende, W.; Zimmermann, H.; Becker, K. Plasmodium falciparum glutathione S-transferase - structural and mechanistic studies on ligand binding and enzyme inhibition (2006), Protein Sci., 15, 281-289.
[Torres-Rivera 2008a] Torres-Rivera, A.; Landa, A. Glutathione transferases from parasites: a biochemical view (2008), Acta Trop., 105, 99-112.
[Gupta 2007] Gupta, S.; Singh, A.; Yadav, M.; Singh, K.; Rathaur, S. MALDI mass sequencing and characterization of filarial glutathione-S-transferase (2007), Biochem. Biophys. Res. Commun., 356, 381-385.
[Wiktelius 2007] Wiktelius, E.; Stenberg, G. Novel class of glutathione transferases from cyanobacteria exhibit high catalytic activities towards naturally occurring isothiocyanates (2007), Biochem. J., 406, 115-123.
[Tripathi 2007] Tripathi, T.; Rahlfs, S.; Becker, K.; Bhakuni, V. Glutathione mediated regulation of oligomeric structure and functional activity of Plasmodium falciparum glutathione S-transferase (2007), BMC Struct. Biol., 7, 67.
[Ahmad 2008a] Ahmad, R.; Srivastava, A.K.; Walter, R.D. Purification and biochemical characterization of cytosolic glutathione-S-transferase from filarial worms Setaria cervi (2008), Comp. Biochem. Physiol. B, 151, 237-245.
[Feil 2009] Feil, S.C.; Tang, J.; Hansen, G.; Gorman, M.A.; Wiktelius, E.; Stenberg, G.; Parker, M.W. Crystallization and preliminary X-ray analysis of glutathione transferases from cyanobacteria (2009), Acta Crystallogr. Sect. F, 65, 475-477.
[Zhou 2009] Zhou, J.; Wang, W.N.; Wang, A.L.; He, W.Y.; Zhou, Q.T.; Liu, Y.; Xu, J. Glutathione S-transferase in the white shrimp Litopenaeus vannamei: Characterization and regulation under pH stress (2009), Comp. Biochem. Physiol. C, 150, 224-230.
[Salazar-Medina 2010] Salazar-Medina, A.J.; Garcia-Rico, L.; Garcia-Orozco, K.D.; Valenzuela-Soto, E.; Contreras-Vergara, C.A.; Arreola, R.; Arvizu-Flores, A.; Sotelo-Mundo, R.R. Inhibition by Cu2+ and Cd2+ of a mu-class glutathione S-transferase from shrimp Litopenaeus vannamei (2010), J. Biochem. Mol. Toxicol., 24, 218-222.
[Pavlidi 2015] Pavlidi, N.; Tseliou, V.; Riga, M.; Nauen, R.; Van Leeuwen, T.; Labrou, N.E.; Vontas, J. Functional characterization of glutathione S-transferases associated with insecticide resistance in Tetranychus urticae (2015), Pestic. Biochem. Physiol., 121, 53-60.